BW A868C
organism not stated, Comparative Toxicogenomics Database, MeSH C058848

BW A868C results in decreased activity of protein:
- PTGDR (PMID 10644584)
